Exploitation of the Toll-like receptor system in cancer
Exploitation of the Toll-like receptor system in cancer: a doubled-edged sword?. S D Killeen, et al. Br J Cancer. 2006 Aug 7;95(3):247-252. PMC2360630, F3

A putative self perpetuating, neoplastic paracrine loop, whereby protease degraded extracellular matrix components (ECM) release the tumour cell TLR signalling apparatus from inhibition and stimulate this pathway, culminating in enhanced protease production and hence ECM breakdown. (TLR-4;Toll-like receptor 4, u-PA: urokinase plasminogen activator, pro-u-PA: pro-urokinase plasminogen activator (zymogen), u-PAR; urokinase plasminogen activator receptor, MMP; matrix metalloprotease, pro-MMP, promatrix metalloprotease (zymogen)).
